EC 2.8.2.5: chondroitin 4-sulfotransferase (BRENDA) (part 1 of 2)
BRENDA pathways: sulfated glycosaminoglycan metabolism
MetaCyc pathways: chondroitin sulfate biosynthesis

Protein:
- Gallus gallus, Mus musculus, Rattus norvegicus, Amphiura filiformis [Habuchi 1982, Sugumaran 1988, Sugumaran 1986, Habuchi 1991, Delfert 1985, Habuchi 1980, Yamauchi 1999, Yusa 2005, Kluppel 2005, Uyama 2006, Izumikawa 2011, Izumikawa 2012, Ramachandra 2017]
- C57BL/6 mice; Mus musculus, Mus musculus C57BL/6 [Duelli 2009]
- isozymes C4ST-1 and C4ST-2; Sus scrofa [Mitsunaga 2006]
- patient with B-cell chronic lyymphocytic leukemia; Homo sapiens [Schmidt 2004]
- chst-1 (Q09272); Caenorhabditis elegans, Caenorhabditis elegans N2 [Izumikawa 2016, Dierker 2016]
- Chst11 (P69478); Rattus norvegicus [Bhattacharyya 2015b, Zhou 2018]
- Chst11 (Q9JME2); Mus musculus [Yamauchi 2000, Ohtake 2008, Akita 2008, Mizumoto 2013, Nadanaka 2016, Bhattacharyya 2015a]
- CHST11 (Q9NPF2); Homo sapiens [Bhattacharyya 2015a, Oliveira-Ferrer 2015, He 2017]
- CHST11 (Q9NPF2), CHST12 (Q9NRB3) (CHST11 (Q9NPF2): isozyme C4ST1; CHST12 (Q9NRB3): isozyme C4ST2); Homo sapiens [Hiraoka 2000]
- CHST12 (Q9NRB3); Homo sapiens [Yamaguchi 2018]
- CHST13 (Q8NET6), CHST11 (Q9NPF2), CHST12 (Q9NRB3) (CHST13 (Q8NET6): isozyme C4ST3; CHST11 (Q9NPF2): isozyme C4ST1; CHST12 (Q9NRB3): isozyme C4ST2); Homo sapiens [Kang 2002, Mikami 2003]
- Q75W66, chst11 (Q7T3S3); Danio rerio [Mizumoto 2009]

Natural substrates and products:
- enzyme is required for proper chondroitin sulfate localization, modulation of distinct signaling pathways and cartilage growth plate morphogenesis; Mus musculus [Kluppel 2005]
- the enzyme regulates E disaccharide expression of chondroitin sulfate required for Herpes simplex virus infectivity in mouse cells, overview; Mus musculus [Uyama 2006]
- 3'-phosphoadenylyl sulfate + chondroitin -> adenosine 3',5'-bisphosphate + chondroitin 4'-sulfate; Mus musculus, Danio rerio, Mus musculus C57BL/6, Homo sapiens, Caenorhabditis elegans, Caenorhabditis elegans N2, Rattus norvegicus, Amphiura filiformis [Ohtake 2008, Akita 2008, Mizumoto 2009, Duelli 2009, Izumikawa 2011, Izumikawa 2012, Mizumoto 2013, Nadanaka 2016, Bhattacharyya 2015a, Izumikawa 2016, Bhattacharyya 2015b, Dierker 2016, Oliveira-Ferrer 2015, He 2017, Yamaguchi 2018, Zhou 2018, Ramachandra 2017]
- 3'-phosphoadenylyl sulfate + chondroitin -> adenosine 3',5'-bisphosphate + chondroitin 4'-sulfate (the enzyme is involved in the biosynthesis of dermatan sulfate in addition to chondroitin sulfate intermediates); Sus scrofa [Mitsunaga 2006]
- 3'-phosphoadenylyl sulfate + dermatan -> adenosine 3',5'-bisphosphate + dermatan 4'-sulfate (the enzyme is involved in the biosynthesis of dermatan sulfate in addition to chondroitin sulfate intermediates); Sus scrofa [Mitsunaga 2006]
- 3'-phosphoadenylylsulfate + chondroitin -> adenosine 3',5'-bisphosphate + chondroitin 4'-sulfate; Mus musculus, Gallus gallus, Rattus norvegicus [Sugumaran 1988, Sugumaran 1986, Habuchi 1991, Delfert 1985, Habuchi 1980, Yamauchi 1999]
- 3'-phosphoadenylylsulfate + chondroitin -> adenosine 3',5'-bisphosphate + chondroitin 4'-sulfate (involved in biosynthesis of chondroitin sulfate); Gallus gallus [Habuchi 1982]

Substrates and products:
- C4ST-1 also shows activity with partially desulfated dermatan sulfate, strong preference of zebrafish C4ST-1 for the sequence -GlcA-GalNAc(4S)-GlcA- over -IdoA-GalNAc(4S)-IdoA-; Danio rerio [Mizumoto 2009]
- C4ST-2 also shows activity with partially desulfated dermatan sulfate; Danio rerio [Mizumoto 2009]
- chondroitin 4-sulfotransferase-1 and -2, which catalyze the 4-O-sulfation of nonsulfated GalNAc residues; Mus musculus, Mus musculus C57BL/6 [Duelli 2009]
- chondroitin sulfate E is no substrate; Homo sapiens [Mikami 2003]
- chondroitin sulfate E, heparan sulfate, and completely desulfated N-resulfated heparin are no acceptor substrates; Rattus norvegicus [Yamauchi 1999]
- no activity with dermatan sulfate, keratan sulfate; Rattus norvegicus, Homo sapiens [Yamauchi 1999, Hiraoka 2000]
- no activity with desulfated and N-sulfated heparin, and desulfated and N-acetylated heparin; Homo sapiens [Hiraoka 2000]
- product structure analysis; Homo sapiens [Mikami 2003]
- 3'-phosphoadenylyl sulfate + chondroitin -> adenosine 3',5'-bisphosphate + chondroitin 4'-sulfate; Sus scrofa, Homo sapiens [Mitsunaga 2006, He 2017]
- 3'-phosphoadenylyl sulfate + chondroitin -> adenosine 3',5'-bisphosphate + chondroitin 4'-sulfate (recombinant C4ST-1 shows a substrate preference for chondroitin and catalysed the 4-O-sulfation of GalNAc residues); Danio rerio [Mizumoto 2009]
- 3'-phosphoadenylyl sulfate + dermatan -> adenosine 3',5'-bisphosphate + dermatan 4'-sulfate; Sus scrofa [Mitsunaga 2006]
- 3'-phosphoadenylylsulfate + chondroitin -> adenosine 3',5'-bisphosphate + chondroitin 4'-sulfate; Gallus gallus, Homo sapiens, Mus musculus, Rattus norvegicus [Habuchi 1982, Hiraoka 2000, Yamauchi 2000, Kang 2002, Mikami 2003, Yusa 2005]
- 3'-phosphoadenylylsulfate + chondroitin -> adenosine 3',5'-bisphosphate + chondroitin 4'-sulfate (isozyme C4ST1, best substrate); Homo sapiens [Mikami 2003]
- 3'-phosphoadenylylsulfate + chondroitin sulfate C -> adenosine 3',5'-bisphosphate + chondroitin sulfate C 4'-sulfate; Homo sapiens [Hiraoka 2000]
- 3'-phosphoadenylylsulfate + chondroitin sulfate C -> adenosine 3',5'-bisphosphate + chondroitin sulfate C 4'-sulfate (low activity); Rattus norvegicus, Homo sapiens [Yamauchi 1999, Mikami 2003]
- 3'-phosphoadenylylsulfate + chondroitin sulfate D -> adenosine 3',5'-bisphosphate + chondroitin sulfate D 4'-sulfate (low activity); Homo sapiens [Mikami 2003]
- 3'-phosphoadenylylsulfate + chondroitin-derived oligosaccharides -> adenosine 3',5'-bisphosphate + mixture of 4'-monosulfated oligosaccharides; Mus musculus, Gallus gallus [Sugumaran 1986, Delfert 1985]
- 3'-phosphoadenylylsulfate + desulfated chondroitin sulfate A -> adenosine 3',5'-bisphosphate + chondroitin sulfate A; Homo sapiens [Hiraoka 2000]
- 3'-phosphoadenylylsulfate + desulfated chondroitin sulfate A -> adenosine 3',5'-bisphosphate + chondroitin sulfate A (low activity); Rattus norvegicus, Homo sapiens [Yamauchi 1999, Mikami 2003]
- 3'-phosphoadenylylsulfate + desulfated chondroitin sulfate B -> adenosine 3',5'-bisphosphate + chondroitin sulfate B (low activity); Homo sapiens [Mikami 2003]
- 3'-phosphoadenylylsulfate + desulfated dermatan sulfate -> ?; Rattus norvegicus, Homo sapiens, Mus musculus [Yamauchi 1999, Hiraoka 2000, Yamauchi 2000, Kang 2002]
- 3'-phosphoadenylylsulfate + desulfated dermatan sulfate -> ? (i.e. dermatan); Homo sapiens [Kang 2002]
- 3'-phosphoadenylylsulfate + partially desulfated dermatan sulfate -> ?; Homo sapiens [Mikami 2003]
- 3'-phosphoadenylylsulfate + partially desulfated dermatan sulfate -> ? (isozyme C4ST2, best substrate); Homo sapiens [Mikami 2003]
- 3'-phosphoadenylylsulfate + partially desulfated dermatan sulfate -> ? (isozyme C4ST3, very low activity); Homo sapiens [Mikami 2003]

Metals and ions:
- Ba2+ (stimulates); Rattus norvegicus [Yamauchi 1999]
- Ca2+ (highest stimulatory effect, optimal concentration: 5 mM); Rattus norvegicus [Yamauchi 1999]
- Fe2+ (stimulates); Rattus norvegicus [Yamauchi 1999]
- Mg2+ (slightly stimulating); Rattus norvegicus [Yamauchi 1999]
- Mg2+ (stimulates, to a lesser intent than Mn2+); Gallus gallus [Delfert 1985]
- Mn2+ (optimum concentration: 1-10 mM); Gallus gallus [Habuchi 1982]
- Mn2+ (stimulates); Gallus gallus, Rattus norvegicus [Habuchi 1982, Delfert 1985, Habuchi 1980, Yamauchi 1999]
- Sr2+ (stimulates); Rattus norvegicus [Yamauchi 1999]

Activators (+):
- stimulation by basic substances is much higher than that by Mn2+, however increasing Mn2+ concentration immediately reduces the stimulation by basic substances; Gallus gallus [Habuchi 1980]
- 2-mercaptoethanol (optimum concentration: 10 mM); Gallus gallus [Habuchi 1982]
- 2-mercaptoethanol (stimulates); Gallus gallus, Rattus norvegicus [Habuchi 1982, Yamauchi 1999]
- Basic proteins (stimulate); Gallus gallus [Habuchi 1982]
- dithiothreitol (activation of the purified enzyme); Rattus norvegicus [Yamauchi 1999]
- dithiothreitol (stimulates, optimum concentration: 2.0 mM); Gallus gallus [Habuchi 1982]
- dithiothreitol (stimulation only at pH 6.0); Gallus gallus [Delfert 1985]
- glutathione (reduced glutathione stimulates); Rattus norvegicus [Yamauchi 1999]
- glutathione (stimulates, optimum concentration: 5.0 mM); Gallus gallus [Habuchi 1982]
- histone (stimulates, optimum concentration: 0.5 mg/ml); Gallus gallus [Habuchi 1982]
- lysozyme (stimulates, optimum concentration: 4.0 mg/ml); Gallus gallus [Habuchi 1982]
- Nonidet P-40 (activates at 1%); Mus musculus [Sugumaran 1988]
- polyamines (stimulate); Gallus gallus [Habuchi 1982]
- protamine (molar ratio of protamine to repeating disaccharide unit of chondroitin is 1:100); Gallus gallus [Habuchi 1980]
- protamine (optimum concentration: 0.075 mg/ml); Gallus gallus [Habuchi 1982]
- protamine (stimulates); Gallus gallus, Rattus norvegicus, Homo sapiens [Habuchi 1982, Habuchi 1980, Yamauchi 1999, Kang 2002]
- spermidine (stimulates, optimum concentration: 4.0 mM); Gallus gallus [Habuchi 1982]
- spermine (optimum concentration: 0.6 mM); Gallus gallus [Habuchi 1982]
- spermine (stimulates); Gallus gallus [Habuchi 1982, Habuchi 1980]
- Triton X-100 (activates at 1%); Mus musculus [Sugumaran 1988]
- Triton X-100 (increases activity in mast cell system); Mus musculus [Sugumaran 1986]

Inhibitors (-):
- 2-(N-Morpholino)ethanesulfonic acid buffer (pH above 6.0); Gallus gallus [Delfert 1985]
- ADP; Gallus gallus [Habuchi 1980]
- ATP; Gallus gallus [Habuchi 1980]
- Detergents (with the exception of Triton X-100 and Nonidet P-40, inhibit sulfation in the mast cell system); Mus musculus [Sugumaran 1988]
- EDTA; Gallus gallus [Habuchi 1980]
- heparin; Gallus gallus [Habuchi 1980]
- monensin; Gallus gallus [Habuchi 1991]
- Oversulfated glucosaminoglycan; Gallus gallus [Habuchi 1980]

KM:
- 0.00027 mM for 3'-phosphoadenylylsulfate (pH 6.8, 37°C, in presence of protamine); Rattus norvegicus [Yamauchi 1999]
- 0.0005 mM for 3'-phosphoadenylylsulfate (pH 6.8, 37°C, wild-type); Rattus norvegicus [Yusa 2005]
- 0.0011 mM for 3'-phosphoadenylylsulfate (pH 6.8, 37°C, mutant with deletion of C-terminal glycosylation site); Rattus norvegicus [Yusa 2005]
- 0.3 mM for 3'-phosphoadenylylsulfate (pH 6.8, 37°C, in presence of protamine); Gallus gallus [Habuchi 1982]
- 0.8 mM for 3'-phosphoadenylylsulfate (pH 6.8, 37°C, in addition of spermine); Gallus gallus [Habuchi 1982]
- 1.4 mM for 3'-phosphoadenylylsulfate (pH 6.8, 37°C, in addition of Mn2+); Gallus gallus [Habuchi 1982]
- 2.1 mM for chondroitin (pH 6.8, 37°C, wild-type); Rattus norvegicus [Yusa 2005]
- 2.7 mM for chondroitin (pH 6.8, 37°C, mutant with deletion of C-terminal glycosylation site); Rattus norvegicus [Yusa 2005]

Specific activity:
- quantitative expression analysis of C4ST-1 and C4ST-2; Sus scrofa [Mitsunaga 2006]
- recombinant enzyme; Danio rerio [Mizumoto 2009]
- recombinant enzyme activity with chondroitin and partially desulfated dermatan sulfate; Danio rerio [Mizumoto 2009]
- 0.000006 µmol/min/mg (purified enzyme); Rattus norvegicus [Yamauchi 1999]
- 0.00001 µmol/min/mg (recombinant enzyme, substrate chondroitin); Mus musculus [Yamauchi 2000]

Function:
- dominant disaccharide species in both disc and arm samples are the di-O-sulfated DELTAHexA(2S)1-3GalNAc(4S) and DELTAHexA(2S)1-3GalNAc(6S), and the tri-O-sulfated disaccharide DELTAHexA(2S)1-3GalNAc(4,6S), while only small amounts of mono-O-sulfated disaccharides (DELTAHexA1-3GalNAc(4S), DELTAHexA1-3GalNAc(6S), and DELTAHexA(2S)1-3GalNAc(2S)) are recovered. The relative distribution of the different disaccharide species indicates a predominance of the tri-O-sulfated units in arms while the disc part contains proportionally more of the di-O-sulfated DELTAHexA(2S)1-3GalNAc(4S) disaccharide. Overall sulfation of arm CS/DS is about 2.4 sulfate groups/disaccharide, while the overall recovery of CS/DS is similar for disc and arms; Amphiura filiformis [Ramachandra 2017]
- evolution there are three major C4ST isoforms in Homo sapiens, C4ST-1, C4ST-2, and C4ST-3. Based on a general amino acid sequence analysis, C4STs contain a single cytoplasmic domain followed by helical transmembrane domain and a lumenal domain. C4ST-1 has two additional variants, and both are capable of sulfating unsulfated chondroitin and dermatan with a preference of D-glucuronic acid (GlcA)->GalNAc over L-iduronic acid (IdoA)->GalNAc. C4ST-2 has a lower activity towards unsulfated dermatan than does C4ST-1 Homo sapiens; Homo sapiens [He 2017]
- malfunction (arm regeneration is impaired by sulfate deprivation); Amphiura filiformis [Ramachandra 2017]
- malfunction (enzyme deletion mutants exhibit reduced survival rates after synchronization with sodium hypochlorite); Caenorhabditis elegans [Izumikawa 2016]
- malfunction (the ratio of 4-O-sulfation to 6-O-sulfation (4S/6S) and CS chain length, that occur during the aging process, are decreased in polyamine-depleted cells. In addition, decreased levels of chondroitin synthase 1 (CHSY1, EC 2.4.1.175) and chondroitin 4-O-sulfotransferase 2 proteins are also observed on polyamine depletion. The destabilization of G4 structures by polyamines (i.e. putrescine, spermidine and spermine) stimulates CHSY1 synthesis and, at least in part, contributes to the maturation of CS chains); Homo sapiens [Yamaguchi 2018]
- malfunction even though C4ST-1 and C4ST-2 exhibit broad and overlapping mRNA expression patterns, indicating the functional redundancy of these enzymes, a deficiency or experimental knockdown of C4ST-1 results in a dramatic decrease of cellular and whole-body levels of chondroitin 4'-sulfate. The enzyme completely loses activity when deglycosylated by treatment with PNGase F; Homo sapiens [He 2017]
- metabolism (chondroitin sulfate (CS) biosynthesis is initiated once GalNAc is transferred by CSGalNAcT1 or 2 to the common linkage tetrasaccharide, GlcAbeta1-3galactose (Gal)beta1-3Galbeta1-4xylose (Xyl)beta1-O-serine in proteoglycans and chain elongation is then catalyzed by the chondroitin synthase (CHSY) 1-3/chondroitin-polymerizing factor (CHPF) heterodimer. After synthase-catalyzed polymerization, the majority of the GalNAc residues are 4-O-sulfated by chondroitin 4-O-sulfotransferases (C4ST1, 2 and 3) or 6-O-sulfated by chondroitin 6-O-sulfotransferases (C6ST1 and 2). In addition, resulting A- or C-unit can be further sulfated by GalNAc 4-sulfate 6-O-sulfotransferase (GalNAc4S-6ST) or chondroitin uronyl 2-O-sulfotransferase (UST), generating di-sulfated disaccharides, E-unit or D-unit, respectively. Structural changes in CS, particularly the ratio of 4-O-sulfation to 6-O-sulfation (4S/6S), occur during normal embryonic development, during growth, and in aging. For example, the 4S/6S ratios of CS (or DS) present in human skin and cartilage decrease from birth to age 20); Homo sapiens [Yamaguchi 2018]
- metabolism (the enzyme plays a key role in regulating levels of chondroitin sulfate synthesized via chondroitin N-acetylgalactosaminyltransferase-1); Mus musculus [Izumikawa 2012]
- metabolism (the enzyme regulates the length and amount of chondroitin sulfate chains in co-operation with chondroitin N-acetylgalactosaminyltransferase 2); Mus musculus [Izumikawa 2011]
- metabolism C4ST-1 is believed to play a distinct regulatory role not only in CS 4-O-sulfation but also in the amount of CS synthesis since none of the other family member C4ST-2 and C4ST-3 can compensate for the loss of C4ST-1; Homo sapiens [He 2017]
- physiological function (chondroitin 4-O-sulfotransferase-1 is required for somitic muscle development and motor axon guidance in zebrafish); Danio rerio [Mizumoto 2009]
- physiological function (potential role for chondroitin sulfate/dermatan sulfate in arm regeneration in Amphiura filiformis, increased sulfation of CS/DS during arm regeneration is observed. Based on the structural changes observed during arm regeneration, chondroitin synthase, chondroitin-4-O-sulfotransferase 2, and dermatan-4-O-sulfotransferase are identified as candidate genes correlating their expression with the expression of the Amphiura filiformis orthologue of bone morphogenetic factors, AfBMP2/4. Quantitative amplification by real-time PCR indicates increased expression of chondroitin synthase and chondroitin-4-O-sulfotransferase 2, with a corresponding increase in AfBMP2/4 during regeneration relative to nonregenerating controls. Proper sulfation of glycosaminoglycans (GAGs), such as chondroitin sulfate (CS) and dermatan sulfate (DS), is important for Amphiura filiformis arm regeneration. The molecules may participate in mechanisms controlling cell proliferation. Role of CS/DS in the regeneration process); Amphiura filiformis [Ramachandra 2017]
- physiological function (the enzyme plays an important role in protecting nematodes from oxidative stress); Caenorhabditis elegans [Izumikawa 2016]
- physiological function chondroitin sulfates are linear sulfated polysaccharides called glycosaminoglycans. They are important nutraceutical and pharmaceutical products that are biosynthesized through the action of chondroitin sulfotransferases on either an unsulfated chondroitin or a dermatan polysaccharide precursor. The major chondroitin-4-sulfotransferase in Homo sapiens is C4ST-1 Homo sapiens; Homo sapiens [He 2017]

Expression:
- down-regulated (A23187 causes a down-regulated expression of the C4ST-2 gene with 50% reduction after 1 h, followed by return to basal levels after 4.5 h); Mus musculus [Duelli 2009]
- down-regulated (a decline in arylsulfatase B reduces chondroitin-4-sulfotransferase mRNA expression. Inhibition of bone morphogenetic protein 4 also reduces enzyme expression); Homo sapiens, Mus musculus [Bhattacharyya 2015a]
- down-regulated (the expression levels of C4ST2 mRNA and protein decrease in DFMO-treated HCT-116 cells); Homo sapiens [Yamaguchi 2018]
- down-regulated (the suppression of enzyme gene expression by Wnt/b-etacatenin signaling can be recovered by treatment with trichostatin A); Mus musculus [Nadanaka 2016]
- up-regulated (a significantly higher mRNA expression of CHST11 is measured in ovarian cancer samples in comparison to non-malignant ones); Homo sapiens [Oliveira-Ferrer 2015]
- up-regulated (polyamines stimulate the synthesis of C4ST2 in HCT-116 cells, C4ST2 is stimulated at the transcriptional level); Homo sapiens [Yamaguchi 2018]
- up-regulated (silencing Wnt9A increases the expression of CHST11); Homo sapiens, Mus musculus [Bhattacharyya 2015a]
- up-regulated (traumatic brain injury leads to an increase in mRNA expression); Rattus norvegicus [Bhattacharyya 2015b]

Localisation:
- type II transmembrane protein; Mus musculus [Yamauchi 2000]
- extracellular (enzyme is released into the cell culture medium); Gallus gallus, Rattus norvegicus [Habuchi 1991, Yamauchi 1999]
- extracellular (secretion into the medium is supported by ascorbic acid and inhibited by monensin); Gallus gallus [Habuchi 1991]
- Golgi apparatus; Homo sapiens [Hiraoka 2000]
- Golgi apparatus (secreted to the extracellular space in a soluble form under the culture conditions); Gallus gallus [Habuchi 1991]
- microsome; Mus musculus, Gallus gallus [Sugumaran 1988, Sugumaran 1986, Delfert 1985]
- soluble; Rattus norvegicus, Caenorhabditis elegans [Yusa 2005, Izumikawa 2016]

Source tissue:
- C4ST-1 expression pattern, overview; Danio rerio [Mizumoto 2009]
- analysis of the content of chondroitin sulfate (CS) in the cells, disaccharide composition analysis of CS, the expression level of CS is expressed as total amounts of unsaturated disaccharides, overview; Homo sapiens [Yamaguchi 2018]
- quantitative expression analysis; Sus scrofa [Mitsunaga 2006]
- arm; Amphiura filiformis [Ramachandra 2017]
- BMMC cell (bone marrow-derived mast cell, 200fold higher expression of mC4ST-1 than in bone marrow cell); Mus musculus [Ohtake 2008]
- bone marrow; Mus musculus, Homo sapiens [Ohtake 2008, He 2017]
- bone marrow cell (C4ST-2 expression occurs in the early stage bone marrow cell cultures, the process of mast cell maturation does not alter the expression, low expression at day 0, followed by an increase in expression at later stages of culture); Mus musculus [Duelli 2009]
- brain; Mus musculus, Danio rerio, Homo sapiens [Akita 2008, Mizumoto 2009, He 2017]
- brain (C4ST-1 and C4ST-2 are ubiquitously expressed in the postnatal mouse brain, tissue distribution of expression, overview); Sus scrofa [Mitsunaga 2006]
- C4ST-1 is predominantly expressed in spleen, thymus, bone marrow, peripheral blood leukocytes, lymph node, heart, brain, lung, and placenta; Homo sapiens [He 2017]
- Caco-2 cell; Homo sapiens [Yamaguchi 2018]
- cartilage; Homo sapiens [Yamaguchi 2018]
- cartilage (embryonic); Gallus gallus [Habuchi 1982, Habuchi 1980]
- cartilage (epiphyseal); Gallus gallus [Habuchi 1982, Habuchi 1980]
- cell culture (chondrocytes); Gallus gallus [Habuchi 1991, Delfert 1985]
- cell culture (chondrosarcoma cell line); Rattus norvegicus [Yamauchi 1999]
- cerebellum; Sus scrofa [Mitsunaga 2006]
- cerebral cortex; Mus musculus [Akita 2008]
- chondrocyte (cell culture); Gallus gallus [Habuchi 1991, Delfert 1985]
- chondrocyte (embryo); Gallus gallus [Habuchi 1991, Delfert 1985]
- chondrocyte (extracellular, secretion to the medium); Gallus gallus [Habuchi 1991]
- chondrosarcoma cell; Rattus norvegicus [Yusa 2005]
- chondrosarcoma cell (extracellular, secretion to the medium); Rattus norvegicus [Yamauchi 1999]
- colonic epithelial cell; Homo sapiens [Bhattacharyya 2015a]
- colonic epithelium; Mus musculus [Bhattacharyya 2015a]
- cornea; Gallus gallus [Habuchi 1980]
- embryo; Gallus gallus, Danio rerio [Habuchi 1982, Habuchi 1980, Mizumoto 2009]
- embryo (cell culture); Gallus gallus [Habuchi 1991, Delfert 1985]
- fibroblast; Mus musculus [Izumikawa 2011]
- HCT-116 cell; Homo sapiens [Yamaguchi 2018]
- heart; Mus musculus, Homo sapiens [Izumikawa 2012, He 2017]
- HEK-293 cell; Homo sapiens [Yamaguchi 2018]
- Hep-G2 cell; Homo sapiens [Yamaguchi 2018]
- HT-29 cell; Homo sapiens [Bhattacharyya 2015a]
- kidney (low content); Homo sapiens [Kang 2002]
- L-Wnt-3a cell; Mus musculus [Nadanaka 2016]
- leukocyte (isozyme C4ST1 expression); Homo sapiens [Hiraoka 2000]
- leukocyte from peripheral blood; Homo sapiens [He 2017]
- liver (isozyme C4ST3, high content in adult, low content in fetal liver); Homo sapiens [Kang 2002]
- lung; Homo sapiens [He 2017]
- lung (adult and fetal); Homo sapiens [Hiraoka 2000]
- lung (isozyme C4ST1 expression); Homo sapiens [Hiraoka 2000]
- lung (isozyme C4ST2 expression); Homo sapiens [Hiraoka 2000]
- lymph node; Homo sapiens [Kang 2002, He 2017]
- lymph node (isozyme C4ST, low content); Homo sapiens [Kang 2002]
- lymph node (isozyme C4ST1 expression); Homo sapiens [Hiraoka 2000]
- mast cell (developed from bone marrow cells isolated from femur and tibia from C57BL/6 mice, mast cell maturation strongly correlates with the expression of C4ST-1); Mus musculus [Duelli 2009]
- mastocytoma cell; Mus musculus [Sugumaran 1988, Sugumaran 1986]
- MCF-7 cell; Homo sapiens [Yamaguchi 2018]
- muscle; Danio rerio [Mizumoto 2009]
- NCM-460 cell; Mus musculus [Bhattacharyya 2015a]
- neural stem cell; Mus musculus [Akita 2008]
- notochord; Danio rerio [Mizumoto 2009]
- ovarian carcinoma cell; Homo sapiens [Oliveira-Ferrer 2015]
- PANC-1 cell; Homo sapiens [Yamaguchi 2018]
- peripheral blood mononuclear cell; Homo sapiens [Hiraoka 2000]
- pituitary gland (isozyme C4ST2 expression); Homo sapiens [Hiraoka 2000]
- placenta; Homo sapiens [He 2017]
- placenta (isozyme C4ST1 expression); Homo sapiens [Hiraoka 2000]
- prostate (isozyme C4ST2 expression); Homo sapiens [Hiraoka 2000]
- rhombencephalon; Danio rerio [Mizumoto 2009]
- serum (in hepatitis serum 4fold more active than in normal); Gallus gallus [Habuchi 1982]
- skin; Homo sapiens [Yamaguchi 2018]
- small intestine (isozyme C4ST2 expression); Homo sapiens [Hiraoka 2000]
- somite; Danio rerio [Mizumoto 2009]
- spinal cord (isozyme C4ST2 expression); Homo sapiens [Hiraoka 2000]
- spleen; Homo sapiens [He 2017]
- spleen (isozyme C4ST1 expression); Homo sapiens [Hiraoka 2000]
- spleen (isozyme C4ST2 expression); Homo sapiens [Hiraoka 2000]
- synovial fluid; Gallus gallus [Habuchi 1982]
- telencephalon; Danio rerio [Mizumoto 2009]
- telencephalon (ventricular zone of the dorsal and the ventral telencephalon); Mus musculus [Akita 2008]
- thymus; Homo sapiens [He 2017]
- thymus (isozyme C4ST1 expression); Homo sapiens [Hiraoka 2000]
- ventricular zone (of the telencephalon); Mus musculus [Akita 2008]

References:
[Habuchi 1982] Habuchi, O.; Miyashita, N. Separation and characterization of chondroitin 6-sulfotransferase and chondroitin 4-sulfotransferase from chick embryo cartilage (1982), Biochim. Biophys. Acta, 717, 414-421.
[Sugumaran 1988] Sugumaran, G.; Silbert, J.E. Sulfation of chondroitin. Specificity, degree of sulfation, and detergent effects with 4-sulfating and 6-sulfating microsomal systems (1988), J. Biol. Chem., 263, 4673-4678.
[Sugumaran 1986] Sugumaran, G.; Cogburn, J.N.; Silbert, J.E. Simultaneous sulfation of endogenous chondroitin sulfate and chondroitin-derived oligosaccharides. Studies with separate 4-sulfating and 6-sulfating microsomal systems (1986), J. Biol. Chem., 261, 12659-12664.
[Habuchi 1991] Habuchi, O.; Tsuzuki, M.; Takeuchi, I.; Hara, M.; Matsui, Y.; Ashikari, S. Secretion of chondroitin 6-sulfotransferase and chondroitin 4-sulfotransferase from cultured chick embryo chondrocytes (1991), Biochim. Biophys. Acta, 1133, 9-16.
[Delfert 1985] Delfert, D.M.; Conrad, H.E. Sulfation of chondroitin oligosaccharides in vitro. Analysis of sulfation ratios (1985), J. Biol. Chem., 260, 14446-14451.
[Habuchi 1980] Habuchi, O.; Miyata, K. Stimulation of glycosaminoglycan sulfotransferase from chick embryo cartilage by basic proteins and polyamines (1980), Biochim. Biophys. Acta, 616, 208-217.
[Yamauchi 1999] Yamauchi, S.; Hirahara, Y.; Usui, H.; Takeda, Y.; Hoshino, M.; Fukuta, M.; Kimura, J.H.; Habuchi, O. Purification and characterization of chondroitin 4-sulfotransferase from the culture medium of a rat chondrosarcoma cell line (1999), J. Biol. Chem., 274, 2456-2463.
[Hiraoka 2000] Hiraoka, N.; Nakagawa, H.; Ong, E.; Akama, T.O.; Fukuda, M.N.; Fukuda, M. Molecular cloning and expression of two distinct human chondroitin 4-O-sulfotransferases that belong to the HNK-1 sulfotransferase gene family (2000), J. Biol. Chem., 275, 20188-20196.
[Yamauchi 2000] Yamauchi, S.; Mita, S.; Matsubara, T.; Fukuta, M.; Habuchi, H.; Kimata, K.; Habuchi, O. Molecular cloning and expression of chondroitin 4-sulfotransferase (2000), J. Biol. Chem., 275, 8975-8981.
[Kang 2002] Kang, H.G.; Evers, M.R.; Xia, G.; Baenziger, J.U.; Schachner, M. Molecular cloning and characterization of chondroitin-4-O-sulfotransferase-3. A novel member of the HNK-1 family of sulfotransferases (2002), J. Biol. Chem., 277, 34766-34772.
[Mikami 2003] Mikami, T.; Mizumoto, S.; Kago, N.; Kitagawa, H.; Sugahara, K. Specificities of three distinct human chondroitin/dermatan N-acetylgalactosamine 4-O-sulfotransferases demonstrated using partially desulfated dermatan sulfate as an acceptor. Implication of differential roles in dermatan sulfate biosynthesis (2003), J. Biol. Chem., 278, 36115-36127.
[Yusa 2005] Yusa, A.; Kitajima, K.; Habuchi, O. N-linked oligosaccharides are required to produce and stabilize the active form of chondroitin 4-sulphotransferase-1 (2005), Biochem. J., 388, 115-121.
[Kluppel 2005] Kluppel, M.; Wight, T.N.; Chan, C.; Hinek, A.; Wrana, J.L. Maintenance of chondroitin sulfation balance by chondroitin-4-sulfotransferase 1 is required for chondrocyte development and growth factor signaling during cartilage morphogenesis (2005), Development, 132, 3989-4003.
[Schmidt 2004] Schmidt, H.H.; Dyomin, V.G.; Palanisamy, N.; Itoyama, T.; Nanjangud, G.; Pirc-Danoewinata, H.; Haas, O.A.; Chaganti, R.S. Deregulation of the carbohydrate (chondroitin 4) sulfotransferase 11 (CHST11) gene in a B-cell chronic lymphocytic leukemia with a t(12;14)(q23;q32) (2004), Oncogene, 23, 6991-6996.
[Mitsunaga 2006] Mitsunaga, C.; Mikami, T.; Mizumoto, S.; Fukuda, J.; Sugahara, K. Chondroitin sulfate/dermatan sulfate hybrid chains in the development of cerebellum. Spatiotemporal regulation of the expression of critical disulfated disaccharides by specific sulfotransferases (2006), J. Biol. Chem., 281, 18942-18952.
[Uyama 2006] Uyama, T.; Ishida, M.; Izumikawa, T.; Trybala, E.; Tufaro, F.; Bergstroem, T.; Sugahara, K.; Kitagawa, H. Chondroitin 4-O-sulfotransferase-1 regulates E disaccharide expression of chondroitin sulfate required for Herpes simplex virus infectivity (2006), J. Biol. Chem., 281, 38668-38674.
[Ohtake 2008] Ohtake, S.; Kondo, S.; Morisaki, T.; Matsumura, K.; Kimata, K.; Habuchi, O. Expression of sulfotransferases involved in the biosynthesis of chondroitin sulfate E in the bone marrow derived mast cells (2008), Biochim. Biophys. Acta, 1780, 687-695.
[Akita 2008] Akita, K.; von Holst, A.; Furukawa, Y.; Mikami, T.; Sugahara, K.; Faissner, A. Expression of multiple chondroitin/dermatan sulfotransferases in the neurogenic regions of the embryonic and adult central nervous system implies that complex chondroitin sulfates have a role in neural stem cell maintenance (2008), Stem Cells, 26, 798-809.
[Mizumoto 2009] Mizumoto, S.; Mikami, T.; Yasunaga, D.; Kobayashi, N.; Yamauchi, H.; Miyake, A.; Itoh, N.; Kitagawa, H.; Sugahara, K. Chondroitin 4-O-sulfotransferase-1 is required for somitic muscle development and motor axon guidance in zebrafish (2009), Biochem. J., 419, 387-399.
[Duelli 2009] Duelli, A.; Roennberg, E.; Waern, I.; Ringvall, M.; Kolset, S.O.; Pejler, G. Mast cell differentiation and activation is closely linked to expression of genes coding for the serglycin proteoglycan core protein and a distinct set of chondroitin sulfate and heparin sulfotransferases (2009), J. Immunol., 183, 7073-7083.
[Izumikawa 2011] Izumikawa, T.; Okuura, Y.; Koike, T.; Sakoda, N.; Kitagawa, H. Chondroitin 4-O-sulfotransferase-1 regulates the chain length of chondroitin sulfate in co-operation with chondroitin N-acetylgalactosaminyltransferase-2 (2011), Biochem. J., 434, 321-331.
[Izumikawa 2012] Izumikawa, T.; Koike, T.; Kitagawa, H. Chondroitin 4-O-sulfotransferase-2 regulates the number of chondroitin sulfate chains initiated by chondroitin N-acetylgalactosaminyltransferase-1 (2012), Biochem. J., 441, 697-705.
[Mizumoto 2013] Mizumoto, S.; Watanabe, M.; Yamada, S.; Sugahara, K. Expression of N-acetylgalactosamine 4-sulfate 6-O-sulfotransferase involved in chondroitin sulfate synthesis is responsible for pulmonary metastasis (2013), BioMed Res. Int., 2013, 656319.
[Nadanaka 2016] Nadanaka, S.; Kinouchi, H.; Kitagawa, H. Histone deacetylase-mediated regulation of chondroitin 4-O-sulfotransferase-1 (Chst11) gene expression by Wnt/beta-catenin signaling (2016), Biochem. Biophys. Res. Commun., 480, 234-240.
[Bhattacharyya 2015a] Bhattacharyya, S.; Feferman, L.; Tobacman, J.K. Regulation of chondroitin-4-sulfotransferase (CHST11) expression by opposing effects of arylsulfatase B on BMP4 and Wnt9A (2015), Biochim. Biophys. Acta, 1849, 342-352.
[Izumikawa 2016] Izumikawa, T.; Dejima, K.; Watamoto, Y.; Nomura, K.H.; Kanaki, N.; Rikitake, M.; Tou, M.; Murata, D.; Yanagita, E.; Kano, A.; Mitani, S.; Nomura, K.; Kitagawa, H. Chondroitin 4-O-sulfotransferase is indispensable for sulfation of chondroitin and plays an important role in maintaining normal life span and oxidative stress responses in nematodes (2016), J. Biol. Chem., 291, 23294-23304.
[Bhattacharyya 2015b] Bhattacharyya, S.; Zhang, X.; Feferman, L.; Johnson, D.; Tortella, F.C.; Guizzetti, M.; Tobacman, J.K. Decline in arylsulfatase B and increase in chondroitin 4-sulfotransferase combine to increase chondroitin 4-sulfate in traumatic brain injury (2015), J. Neurochem., 134, 728-739.
[Dierker 2016] Dierker, T.; Shao, C.; Haitina, T.; Zaia, J.; Hinas, A.; Kjellen, L. Nematodes join the family of chondroitin sulfate-synthesizing organisms: Identification of an active chondroitin sulfotransferase in Caenorhabditis elegans (2016), Sci. Rep., 6, 34662.
[Oliveira-Ferrer 2015] Oliveira-Ferrer, L.; Hessling, A.; Trillsch, F.; Mahner, S.; Milde-Langosch, K. Prognostic impact of chondroitin-4-sulfotransferase CHST11 in ovarian cancer (2015), Tumour Biol., 36, 9023-9030.
[He 2017] He, W.; Zhu, Y.; Shirke, A.; Sun, X.; Liu, J.; Gross, R.A.; Koffas, M.A.G.; Linhardt, R.J.; Li, M. Expression of chondroitin-4-O-sulfotransferase in Escherichia coli and Pichia pastoris (2017), Appl. Microbiol. Biotechnol., 101, 6919-6928 .
[Yamaguchi 2018] Yamaguchi, K.; Asakura, K.; Imamura, M.; Kawai, G.; Sakamoto, T.; Furihata, T.; Linhardt, R.J.; Igarashi, K.; Toida, T.; Higashi, K. Polyamines stimulate the CHSY1 synthesis through the unfolding of the RNA G-quadruplex at the 5-untraslated region (2018), Biochem. J., 475, 3797-3812 .
[Zhou 2018] Zhou, Z.; Li, Q.; Huang, H.; Wang, H.; Wang, Y.; Du, G.; Chen, J.; Kang, Z. A microbial-enzymatic strategy for producing chondroitin sulfate glycosaminoglycans (2018), Biotechnol. Bioeng., 115, 1561-1570 .
[Ramachandra 2017] Ramachandra, R.; Namburi, R.B.; Dupont, S.T.; Ortega-Martinez, O.; van Kuppevelt, T.H.; Lindahl, U.; Spillmann, D. A potential role for chondroitin sulfate/dermatan sulfate in arm regeneration in Amphiura filiformis (2017), Glycobiology, 27, 438-449 .